Type: chemical
Organism: Homo sapiens

Targets:
[this chemical] down-regulates the activity of MTOR by chemical inhibition. PMID 22037378
[this chemical] down-regulates MTOR by chemical inhibition. Other
[this chemical] down-regulates the activity of PIK3CA by chemical inhibition. PMID 22037378

Regulator: torkinib
Identifier: CHEBI:90679